Reaction: NADP+ + Hypoxanthine <-> H+ + NADPH + Xanthine (SABIO-RK)

Clostridium purinolyticum: enzyme. Source: Cofactor determination and spectroscopic characterization of the selenium-dependent purine hydroxylase from Clostridium purinolyticum (PMID 14503889).
  - Hypoxanthine + NADP+ => Xanthine + H+ + NADPH; pH 7.75, 25 °C; concentration(Hypoxanthine) 0.001 M, kcat/Km(Hypoxanthine) 1.2e+07 M^-1 s^-1, concentration(NADP+) 0.001 M, specific enz. activity 0.002798 mol s^-1 g^-1, kcat 412 s^-1, Km(NADP+) 2.6e-05 M, Km(Hypoxanthine) 3.39e-05 M
  - Hypoxanthine + NADP+ => NADPH + H+ + Xanthine; inhibited by Adenine; rate law Noncompetitive inhibition; pH 7.75, 25 °C; Ki(Adenine) 0.0009 M, concentration(NADP+) 0.001 M, concentration(Hypoxanthine) 0.001 M